A biosynthetic gene cluster
Organism: Nostoc punctiforme PCC 73102 (NCBI taxon 63737)
Biosynthetic class: NRPS, Type I (thioesterases aptD (Type I); release by hydrolysis)
Locus: CP001037.1, positions 3052001-3081156. Evidence linking the locus to the compound: Heterologous expression
Annotation: completeness complete, quality questionable.

Genes, in cluster order
- hphB (Npun_F2457, ACC81018.1; 363 aa, + strand): isocitrate/isopropylmalate dehydrogenase. role: precursor biosynthesis (shown by other in vivo study); EC 1.1.1.85
- hphC (Npun_F2458, ACC81019.1; 569 aa, + strand): homoaconitate hydratase family protein. role: precursor biosynthesis (shown by other in vivo study); EC 4.2.1.36, 4.2.1.33
- hphD (Npun_F2459, ACC81020.1; 130 aa, + strand): conserved hypothetical protein. role: precursor biosynthesis (shown by other in vivo study)
- aptA (Npun_F2460, ACC81021.1; 2181 aa, + strand): non-ribosomal peptide synthetase. role: scaffold biosynthesis; domain order AMP-binding - PCP - Condensation_LCL - AMP-binding - PCP - Epimerization - TIGR01720 - NRPS-COM_Cterm; EC 5.1.1.12
- aptB (Npun_F2461, ACC81022.1; 1076 aa, + strand): non-ribosomal peptide synthetase. role: scaffold biosynthesis; domain order NRPS-COM_Nterm - Condensation_DCL - AMP-binding - PCP; EC 5.1.1.13
- aptC (Npun_F2462, ACC81023.1; 2578 aa, + strand): non-ribosomal peptide synthetase. role: scaffold biosynthesis; domain order Condensation_LCL - AMP-binding - PCP - Condensation_LCL - AMP-binding - nMT - PCP; EC 5.1.1.13
- aptD (Npun_F2463, ACC81024.1; 1406 aa, + strand): non-ribosomal peptide synthetase. role: scaffold biosynthesis; domain order Condensation_LCL - AMP-binding - PCP - Thioesterase; EC 5.1.1.12
- hphA (Npun_F2464, ACC81025.1; 392 aa, + strand): pyruvate carboxyltransferase. role: precursor biosynthesis (shown by other in vivo study); domains HMGL-like; EC 2.3.3.13
- aptF (Npun_F2465, ACC81026.1; 675 aa, + strand): ABC Transporter. role: transport (shown by other in vivo study); EC 7.6.2.5

Assembly line
Module 0 on aptA (NRPS type1): adenylation selecting phenylalanine [Structure-based inference [doi:10.1016/j.chembiol.2010.01.017]]
Module 1 on aptA (NRPS type1): condensation (Dual) - adenylation selecting lysine [Structure-based inference [doi:10.1016/j.chembiol.2010.01.017]] - epimerase
Module 2 on aptB (NRPS type1): condensation (DCL) - adenylation selecting isoleucine [Structure-based inference [doi:10.1016/j.chembiol.2010.01.017]]
Module 3 on aptC (NRPS type1): condensation (LCL) - adenylation selecting homotyrosine, homophenylalanine [Structure-based inference [doi:10.1016/j.chembiol.2010.01.017]]
Module 4 on aptC (NRPS type1): condensation (LCL) - adenylation selecting glycine [Structure-based inference [doi:10.1016/j.chembiol.2010.01.017]] - N
Module 5 on aptD (NRPS type1): condensation (LCL) - adenylation selecting homotyrosine, homophenylalanine [Structure-based inference [doi:10.1016/j.chembiol.2010.01.017]]

References: PMID 20338518, PMID 29548983, PMID 23354699, doi:10.1016/j.chembiol.2010.01.017

This cluster makes anabaenopeptin NZ857, nostamide A (MIBiG BGC0001479).

Compounds
- anabaenopeptin NZ857: C45H59N7O10, 857.4323 Da; SMILES CC[C@H](C)[C@@H]1NC(=O)[C@@H](CCCCNC(=O)[C@H](CCC2=CC=C(O)C=C2)NC(=O)CN(C)C(=O)[C@H](CCC2=CC=C(O)C=C2)NC1=O)NC(=O)N[C@@H](CC1=CC=CC=C1)C(O)=O; structure evidence: Mass spectrometry; database ids npatlas:NPA06342, pubchem:133562467
- nostamide A: C45H59N7O9, 841.4374 Da; SMILES O=C(NCCCC[C@@H](NC(N[C@@H](CC1=CC=CC=C1)C(O)=O)=O)C2=O)[C@H](CCC3=CC=C(O)C=C3)NC(CN(C)C([C@@H](NC([C@@H](N2)[C@@H](CC)C)=O)CCC4=CC=CC=C4)=O)=O; structure evidence: Mass spectrometry